MNXR197878: dihydrostreptomycin-6-phosphate 3'alpha-kinase

Reaction: dihydrostreptomycin 3'-alpha-6-bisphosphate (MNXM1371758) + H(+) (MNXM1) + ADP (MNXM40333) = dihydrostreptomycin 6-phosphate (MNXM2517) + ATP (MNXM3)
Mass and charge balanced.
Compounds:
- dihydrostreptomycin 3'-alpha-6-bisphosphate (MNXM1371758; metacycM:DIHYDROSTREPTOMYCIN-3-ALPHA-6-BISPHOSPH), C21H42N7O18P2, charge -1, SMILES C[NH2+][C@@H]1[C@H](O[C@H]2C(O[C@H]3[C@H](O)[C@@H](OP(=O)([O-])[O-])[C@H](NC(N)=[NH2+])[C@@H](O)[C@@H]3NC(N)=[NH2+])O[C@@H](C)[C@@]2(CO)OP(=O)([O-])[O-])O[C@@H](CO)[C@H](O)[C@H]1O
- H(+) (MNXM1; mnx:PROTON), H, charge 1, SMILES [H+]
- ADP (MNXM40333; chebi:456216), C10H12N5O10P2, charge -3, SMILES NC1=NC=NC2=C1N=CN2[C@@H]1O[C@H](COP(=O)([O-])OP(=O)([O-])[O-])[C@@H](O)[C@H]1O
- dihydrostreptomycin 6-phosphate (MNXM2517; chebi:57797), C21H43N7O15P, charge 1, SMILES C[NH2+][C@@H]1[C@H](O[C@H]2[C@H](O[C@H]3[C@H](O)[C@@H](OP(=O)([O-])[O-])[C@H](NC(N)=[NH2+])[C@@H](O)[C@@H]3NC(N)=[NH2+])O[C@@H](C)[C@]2(O)CO)O[C@@H](CO)[C@H](O)[C@H]1O
- ATP (MNXM3; chebi:30616), C10H12N5O13P3, charge -4, SMILES NC1=NC=NC2=C1N=CN2[C@@H]1O[C@H](COP(=O)([O-])OP(=O)([O-])OP(=O)([O-])[O-])[C@@H](O)[C@H]1O
EC numbers: 2.7.1.88 (dihydrostreptomycin-6-phosphate 3'alpha-kinase)

The same reaction in each source database:
- MetaCyc 2.7.1.88-RXN: dihydrostreptomycin 6-phosphate + ATP = H+ + dihydrostreptomycin 3'-alpha-6-bisphosphate + ADP
